Phospho-core M3
KEGG glycan G13092
Also called: (GalNAc)1 (GlcNAc)1 (Man)1 (P)1 (Ser/Thr)1

## Properties
  Mass: 648.5 (Ser/Thr)
  Composition: (GalNAc)1 (GlcNAc)1 (Man)1 (P)1 (Ser/Thr)1

## Pathways
  Mannose type O-glycan biosynthesis (map00515)
  Metabolic pathways (map01100)

## Modules
  O-glycan biosynthesis, mannose type (core M3) (M00872)

## Networks
  O-Glycan biosynthesis (nt06013)
